(E)-2-methylbutanal oxime (cpd22626) in ModelSEED biochemistry

formula C5H11NO, charge 0, mass 101.0; SMILES CC[C@H](C)/C=N/O; InChIKey SEWWFHKIKWFJNV-WHEKYOLUSA-N

Synonyms: (1E,2S)-2-methylbutanal oxime; N-[(1E,2S)-2-methylbutylidene]hydroxylamine

MetaCyc CPD-10273

Formed in:
- 2 NADPH + 2 O2 + 2 H+ + L-Isoleucine => 3 H2O + 2 NADP + CO2 + (E)-2-methylbutanal oxime (rxn17073, EC 1.14.13.117)
- H+ + N,N-dihydroxy-L-isoleucine => H2O + CO2 + (E)-2-methylbutanal oxime (rxn25727)
- 2 O2 + L-Isoleucine + 2 Reduced flavin <=> 3 H2O + CO2 + 2 H+ + 2 Flavin + (E)-2-methylbutanal oxime (rxn44440, EC 1.14.14.39)
Consumed in:
- (E)-2-methylbutanal oxime <=> (Z)-2-methylbutanal oxime (rxn25729)
- O2 + Reduced flavin + (E)-2-methylbutanal oxime <=> 2 H2O + H+ + Flavin + 2-Hydroxy-2-methylbutyronitriles (rxn47207)